Curated chemical-gene interactions, Comparative Toxicogenomics Database
Organism: Rattus norvegicus

Interactions in context:
- the compound inhibits the reaction [L 703606 results in increased activity of TAC1 protein] (PMID 14985054)

Compound: cyclo(Gln-Trp-Phe-Gly-Leu-Met) (MeSH C073361)
